VAMP1
Organism: Homo sapiens
Identifier: P23763
Protein name: Vesicle-associated membrane protein 1

Regulation collected from pathway and interaction resources:
NFE2L2 (Nuclear factor erythroid 2-related factor 2) inhibits VAMP1 [NRF2ome; PMID 16246346]
FOXP3 (Forkhead box protein P3) regulates transcription of VAMP1 [HTRIdb; PMID 20554955]
hsa-miR-15b targets the mRNA of VAMP1 [miRTarBase; PMID 32209659]
Binding partners, no direction known: SNAP23 [HPRD, SPIKE; PMID 8663154, 16189514]; SNAP25 [Cui2007, Wang]; STX1A [HINT, HPRD, HuRI, Lit-BM-17; PMID 12093152, 9144278]; STX1B [HINT, HPRD, HuRI; PMID 12093152]; STX3 [CA1, Cui2007, Wang; PMID 8108733]; STX4 [HINT, HuRI; PMID 8760387]; SYP [CA1, Cui2007, Wang; PMID 12485399]; VAPA [HPRD, SPIKE; PMID 9657962, 16189514]; VAPB [HPRD, SPIKE; PMID 9920726, 16189514]

Intercellular roles and location: intracellular, transmembrane, transmembrane predicted